EC 1.2.1.86: geranial dehydrogenase (BRENDA)
Reaction: geranial + H2O + NAD+ = geranate + NADH + H+
Class: Oxidoreductases > Acting on the aldehyde or oxo group of donors > With NAD+ or NADP+ as acceptor
Synonyms: GADH, geoB, NAD+-dependent citral dehydrogenase
KEGG pathways: Biosynthesis of secondary metabolites; Geraniol degradation
MetaCyc pathways: beta myrcene degradation; geraniol and nerol degradation

Protein:
- Castellaniella defragrans, Penicillium digitatum, Penicillium digitatum ATCC 201167, Castellaniella defragrans 65Phen [Lueddeke 2012a, Wolken 2001, Lueddeke 2012b]
- synonym Polygonum minus; Persicaria minor [Nik-Abdul-Ghani 2018]

Natural substrates and products:
- citral + NAD+ + H2O => geranic acid + NADH + H+; Persicaria minor [Nik-Abdul-Ghani 2018]

Substrates and products:
- the enzyme shows no reaction with NADP+. No reduction reaction is observed either with NADH or NADPH as a coenzyme; Persicaria minor [Nik-Abdul-Ghani 2018]
- alpha-methyl cinnamaldehyde + NAD+ + H2O -> alpha-methyl cinnamic acid + NADH + H+ (isoform citral dehydrogenase I shows 62% activity compared to citral, isoform citral dehydrogenase II shows 85% activity compared to citral); Persicaria minor [Nik-Abdul-Ghani 2018]
- citral + NAD+ + H2O => geranic acid + NADH + H+ (100% activity); Persicaria minor [Nik-Abdul-Ghani 2018]
- geranial + H2O + NAD+ -> geranate + NADH + H+; Castellaniella defragrans, Castellaniella defragrans 65Phen [Lueddeke 2012b]
- geranial + H2O + NAD+ -> geranate + NADH + H+ (geranial is partially transformed into geranic acid by NAD+-dependent citral dehydrogenase activity); Penicillium digitatum, Penicillium digitatum ATCC 201167 [Wolken 2001]
- geranial + H2O + NAD+ => geranate + NADH + H+; Castellaniella defragrans [Lueddeke 2012a]
- geranial + NAD+ + H2O -> geranic acid + NADH + H+; Persicaria minor [Nik-Abdul-Ghani 2018]
- S-perillyl aldehyde + NAD+ + H2O -> perillic acid + NADH + H+ (isoform citral dehydrogenase I shows 37% activity compared to citral, isoform citral dehydrogenase II shows 54% activity compared to citral); Persicaria minor [Nik-Abdul-Ghani 2018]
- trans-cinnamaldehyde + NAD+ + H2O -> cinnamic acid + NADH + H+ (isoform citral dehydrogenase I shows 73% activity compared to citral, isoform citral dehydrogenase II shows 87% activity compared to citral); Persicaria minor [Nik-Abdul-Ghani 2018]

Cofactors:
- enzyme activity is independent of coenzyme A; Castellaniella defragrans [Lueddeke 2012a]
- NAD+; Persicaria minor [Nik-Abdul-Ghani 2018]

KM:
- 0.31 mM for NAD+ (isoform citral dehydrogenase II, at pH 9.5 and 35°C); Persicaria minor [Nik-Abdul-Ghani 2018]
- 0.33 mM for NAD+ (isoform citral dehydrogenase I, at pH 9.5 and 35°C); Persicaria minor [Nik-Abdul-Ghani 2018]
- 0.45 mM for citral (isoform citral dehydrogenase I, at pH 9.5 and 35°C); Persicaria minor [Nik-Abdul-Ghani 2018]
- 0.56 mM for citral (isoform citral dehydrogenase II, at pH 9.5 and 35°C); Persicaria minor [Nik-Abdul-Ghani 2018]
- 0.83 mM for trans-cinnamaldehyde (isoform citral dehydrogenase I, at pH 9.5 and 35°C); Persicaria minor [Nik-Abdul-Ghani 2018]
- 1.11 mM for alpha-methyl cinnamaldehyde (isoform citral dehydrogenase I, at pH 9.5 and 35°C); Persicaria minor [Nik-Abdul-Ghani 2018]
- 1.25 mM for trans-cinnamaldehyde (isoform citral dehydrogenase II, at pH 9.5 and 35°C); Persicaria minor [Nik-Abdul-Ghani 2018]
- 1.54 mM for alpha-methyl cinnamaldehyde (isoform citral dehydrogenase II, at pH 9.5 and 35°C); Persicaria minor [Nik-Abdul-Ghani 2018]
- 2.5 mM for S-perillyl aldehyde (isoform citral dehydrogenase II, at pH 9.5 and 35°C); Persicaria minor [Nik-Abdul-Ghani 2018]
- 3.33 mM for S-perillyl aldehyde (isoform citral dehydrogenase I, at pH 9.5 and 35°C); Persicaria minor [Nik-Abdul-Ghani 2018]

Specific activity:
- 138 µmol/min/mg (isoform citral dehydrogenase II, after 31.5fold purification, at pH 9.5and 35°C); Persicaria minor [Nik-Abdul-Ghani 2018]
- 241.2 µmol/min/mg (isoform citral dehydrogenase I, after 54.9fold purification, at pH 9.5 and 35°C); Persicaria minor [Nik-Abdul-Ghani 2018]
- 4.4 µmol/min/mg (crude extract, at pH 9.5 and 35°C); Persicaria minor [Nik-Abdul-Ghani 2018]

Function:
- metabolism (the enzyme contributes to the formation of geranic acid); Castellaniella defragrans [Lueddeke 2012b]

Source tissue:
- leaf; Persicaria minor [Nik-Abdul-Ghani 2018]
- spore; Penicillium digitatum [Wolken 2001]

Subunits:
- x * 53000, SDS-PAGE; Castellaniella defragrans [Lueddeke 2012a]
- heterodimer (1 * 62000 + 1 * 60000, isoform citral dehydrogenase I, SDS-PAGE); Persicaria minor [Nik-Abdul-Ghani 2018]
- heterodimer (1 * 65000 + 1 * 58000, isoform citral dehydrogenase II, SDS-PAGE); Persicaria minor [Nik-Abdul-Ghani 2018]

Molecular weight:
- 100000 Da (isoform citral dehydrogenase I, gel filtration); Persicaria minor [Nik-Abdul-Ghani 2018]
- 110000 Da (isoform citral dehydrogenase II, gel filtration); Persicaria minor [Nik-Abdul-Ghani 2018]
- 53000 Da (x * 53000, SDS-PAGE); Castellaniella defragrans [Lueddeke 2012a]

pH optimum:
- 9.5; Persicaria minor [Nik-Abdul-Ghani 2018]

pH range:
- 5-11 (below pH 8.0, both isoenzymes show less than 50% of relative activity while complete inactivation is observed at pH 5.0-6.0 and pH 10.5-11.0); Persicaria minor [Nik-Abdul-Ghani 2018]

Temperature optimum:
- 35 °C; Persicaria minor [Nik-Abdul-Ghani 2018]

pI:
- 4.2 (isoform citral dehydrogenase II, isoelectric focusing); Persicaria minor [Nik-Abdul-Ghani 2018]
- 7.1 (isoform citral dehydrogenase I, isoelectric focusing); Persicaria minor [Nik-Abdul-Ghani 2018]

Thermal stability:
- 60 °C (20% of citral dehydrogenase II activity remains while citral dehydrogenase I is completely inactivated at 60°C); Persicaria minor [Nik-Abdul-Ghani 2018]

Cloning:
- expressed in Escherichia coli BL21 Star(DE3) cells; Castellaniella defragrans [Lueddeke 2012a]

Purification:
- Toyopearl GigaCapQ-650 M column chromatography, Toyopearl Giga Cap S-650 M column chromatography, Toyopearl AF-Blue-650 M column chromatography and TSK gel G3000SW gel filtration; Persicaria minor [Nik-Abdul-Ghani 2018]

Names used:
- citral dehydrogenase I (isoform); Persicaria minor [Nik-Abdul-Ghani 2018]
- citral dehydrogenase II (isoform); Persicaria minor [Nik-Abdul-Ghani 2018]
- GADH; Castellaniella defragrans [Lueddeke 2012a, Lueddeke 2012b]
- geoB; Castellaniella defragrans [Lueddeke 2012a, Lueddeke 2012b]
- NAD+-dependent citral dehydrogenase; Penicillium digitatum [Wolken 2001]

References:
[Lueddeke 2012a] Lueddeke, F.; Wuelfing, A.; Timke, M.; Germer, F.; Weber, J.; Dikfidan, A.; Rahnfeld, T.; Linder, D.; Meyerdierks, A.; Harder, J. Geraniol and geranial dehydrogenases induced in anaerobic monoterpene degradation by Castellaniella defragrans (2012), Appl. Environ. Microbiol., 78, 2128-2136.
[Wolken 2001] Wolken, W.; Van Der Werf, M. Geraniol biotransformation-pathway in spores of Penicillium digitatum (2001), Appl. Microbiol. Biotechnol., 57, 731-737.
[Lueddeke 2012b] Lueddeke, F.; Dikfidan, A.; Harder, J. Physiology of deletion mutants in the anaerobic beta-myrcene degradation pathway in Castellaniella defragrans (2012), BMC Microbiol., 12, 192.
[Nik-Abdul-Ghani 2018] Nik-Abdul-Ghani, N.; Mohamed-Hussein, Z.; Hassan, M. Citral dehydrogenase involved in geraniol oxidation pathway purification, characterization and kinetic studies from Persicaria minor (Polygonum minus Huds.) (2018), J. Plant Biochem. Biotechnol., 27, 1-12 .